Compound: Daphnetoxin
KEGG compound C09080

Properties:
  Formula: C27H30O8
  Exact mass: 482.1941
  Mol weight: 482.52

Classification:
  Phytochemical compounds > Terpenoids > Diterpenoids (C20) > Daphnanes

Cross-references:
  CAS: 28164-88-7
  PubChem: 11272
  KNApSAcK: C00003420
  NIKKAJI: J17.134D
